RV 538
Mus musculus, Comparative Toxicogenomics Database, MeSH C033110

Interactions in context:
- [RV 538 results in decreased activity of UGCG protein] which results in decreased abundance of Gangliosides (PMID 10037475)
- [RV 538 results in decreased activity of UGCG protein] which results in decreased abundance of Glucosylceramides (PMID 10037475)

Effects on cell and tissue processes:
- RV 538 results in increased apoptotic process, in Hybridomas (PMID 10037475)
- Amitriptyline inhibits the reaction [RV 538 results in decreased neurogenesis], in Hippocampus (PMID 23770692)
- Fluoxetine inhibits the reaction [RV 538 results in decreased neurogenesis], in Hippocampus (PMID 23770692)
- RV 538 results in decreased neurogenesis, in Hippocampus (PMID 23770692)
- SMPD1 protein affects the reaction [Amitriptyline inhibits the reaction [RV 538 results in decreased neurogenesis]], in Hippocampus (PMID 23770692)
- SMPD1 protein affects the reaction [Fluoxetine inhibits the reaction [RV 538 results in decreased neurogenesis]], in Hippocampus (PMID 23770692)
- Amitriptyline inhibits the reaction [RV 538 results in decreased neuron maturation], in Hippocampus (PMID 23770692)
- Fluoxetine inhibits the reaction [RV 538 results in decreased neuron maturation], in Hippocampus (PMID 23770692)
- RV 538 results in decreased neuron maturation, in Hippocampus (PMID 23770692)
- SMPD1 protein affects the reaction [Amitriptyline inhibits the reaction [RV 538 results in decreased neuron maturation]], in Hippocampus (PMID 23770692)
- SMPD1 protein affects the reaction [Fluoxetine inhibits the reaction [RV 538 results in decreased neuron maturation]], in Hippocampus (PMID 23770692)
- [Cimetidine results in decreased xenobiotic catabolic process] which results in decreased oxidation of and results in increased susceptibility to RV 538, in Liver (PMID 8086032)
- [Cimetidine results in decreased xenobiotic catabolic process] which results in decreased oxidation of and results in increased susceptibility to RV 538, in Kidney (PMID 8086032)
- [Cimetidine results in decreased xenobiotic catabolic process] which results in decreased oxidation of and results in increased susceptibility to RV 538, in Brain (PMID 8086032)
- [Piperonyl Butoxide results in decreased xenobiotic catabolic process] which results in decreased oxidation of and results in increased susceptibility to RV 538, in Liver (PMID 8086032)
- [Piperonyl Butoxide results in decreased xenobiotic catabolic process] which results in decreased oxidation of and results in increased susceptibility to RV 538, in Kidney (PMID 8086032)
- [Piperonyl Butoxide results in decreased xenobiotic catabolic process] which results in decreased oxidation of and results in increased susceptibility to RV 538, in Brain (PMID 8086032)
